The Alginate Export Porin (AEP) Family (TC 1.B.13)

Transporter Classification Database family. Class 1: Channels/Pores; subclass 1.B: β-Barrel Porins. Superfamily: Outer Membrane Pore-forming Protein I (OMPP-I) Superfamily.

Only two proteins of the AEP family have been sequenced, AlgE of Pseudomonas aeruginosa and AlgJ of Azotobacter vinelandii. Both proteins are believed to export the acidic polysaccharide, alginate, across the outer membrane of these Gram-negative bacteria. These proteins possess 490 and 484 amino acyl residues, are 50% identical, and are predicted to span the outer membrane 18 times as β-strands, thereby forming a β-barrel. The P. aeruginosa protein has been shown to form an anion-selective channel after incorporation into an artificial planar lipid bilayer. It may function in the export of polymannuronic acid, a precursor of alginate.

The generalized transport reaction normally catalyzed by proteins of the AEP family is:

Alginate (periplasm) → Alginate (out)